HTH-type transcriptional regulator AppY (appY, UniProt P05052)

Organism: Escherichia coli K-12

Function:
Induces the synthesis of acid phosphatase (AppA) and several other polypeptides (such as AppBC) during the deceleration phase of growth. It also acts as a transcriptional repressor for one group of proteins that are synthesized preferentially in exponential growth and for one group synthesized only in the stationary phase. Also involved in the stabilization of the sigma stress factor RpoS during stress conditions.

Regulation:
HTH-type transcriptional regulator AppY activates (+) Promoter